Curated chemical-gene interactions, Comparative Toxicogenomics Database (part 2 of 8)
Organism: Mus musculus

- [Dietary Fats co-treated with the compound co-treated with Dietary Sucrose co-treated with Fructose] results in decreased expression of CAT protein (PMID 37271273)
- [Dietary Fats co-treated with the compound] results in increased activity of CAT protein (PMID 23462015)
- Plant Preparations inhibits the reaction [the compound results in decreased activity of CAT protein] (PMID 23900008)
- [lard co-treated with the compound co-treated with Dietary Sucrose co-treated with Fructose co-treated with Glucose] results in decreased expression of CCDC169 mRNA (PMID 37567420)
- [lard co-treated with the compound co-treated with Dietary Sucrose co-treated with Fructose co-treated with Glucose co-treated with Glyphosate] results in decreased expression of CCDC190 mRNA (PMID 37567420)
- 14-hydroxydocosahexaenoic acid inhibits the reaction [[Dietary Fats co-treated with the compound] promotes the reaction [Silver Compounds results in increased expression of CCL2 mRNA]] (PMID 34601004)
- 14-hydroxydocosahexaenoic acid inhibits the reaction [[Dietary Fats co-treated with the compound] promotes the reaction [Silver Compounds results in increased expression of CCL2 protein]] (PMID 34601004)
- 14-hydroxydocosahexaenoic acid inhibits the reaction [[Silver Compounds results in increased susceptibility to [Dietary Fats co-treated with the compound]] which results in increased expression of CCL2 mRNA] (PMID 34601004)
- 14-hydroxydocosahexaenoic acid inhibits the reaction [[Silver Compounds results in increased susceptibility to [Dietary Fats co-treated with the compound]] which results in increased expression of CCL2 protein] (PMID 34601004)
- 17-hydroxy-4,7,10,13,15,19-docosahexaenoic acid inhibits the reaction [[Dietary Fats co-treated with the compound] promotes the reaction [Silver Compounds results in increased expression of CCL2 mRNA]] (PMID 34601004)
- 17-hydroxy-4,7,10,13,15,19-docosahexaenoic acid inhibits the reaction [[Dietary Fats co-treated with the compound] promotes the reaction [Silver Compounds results in increased expression of CCL2 protein]] (PMID 34601004)
- 17-hydroxy-4,7,10,13,15,19-docosahexaenoic acid inhibits the reaction [[Silver Compounds results in increased susceptibility to [Dietary Fats co-treated with the compound]] which results in increased expression of CCL2 mRNA] (PMID 34601004)
- 17-hydroxy-4,7,10,13,15,19-docosahexaenoic acid inhibits the reaction [[Silver Compounds results in increased susceptibility to [Dietary Fats co-treated with the compound]] which results in increased expression of CCL2 protein] (PMID 34601004)
- 18(R)-hydroxyeicosapentaenoic acid inhibits the reaction [[Dietary Fats co-treated with the compound] promotes the reaction [Silver Compounds results in increased expression of CCL2 mRNA]] (PMID 34601004)
- 18(R)-hydroxyeicosapentaenoic acid inhibits the reaction [[Dietary Fats co-treated with the compound] promotes the reaction [Silver Compounds results in increased expression of CCL2 protein]] (PMID 34601004)
- 18(R)-hydroxyeicosapentaenoic acid inhibits the reaction [[Silver Compounds results in increased susceptibility to [Dietary Fats co-treated with the compound]] which results in increased expression of CCL2 mRNA] (PMID 34601004)
- 18(R)-hydroxyeicosapentaenoic acid inhibits the reaction [[Silver Compounds results in increased susceptibility to [Dietary Fats co-treated with the compound]] which results in increased expression of CCL2 protein] (PMID 34601004)
- [Dietary Fats co-treated with the compound] promotes the reaction [Silver Compounds results in increased expression of CCL2 mRNA] (PMID 34601004)
- [Dietary Fats co-treated with the compound] promotes the reaction [Silver Compounds results in increased expression of CCL2 protein] (PMID 34601004)
- [lard co-treated with the compound co-treated with Dietary Sucrose co-treated with Fructose co-treated with Glucose co-treated with Glyphosate] results in increased expression of CCL2 mRNA (PMID 37567420)
- [lard co-treated with the compound co-treated with Dietary Sucrose co-treated with Fructose co-treated with Glucose] results in increased expression of CCL2 mRNA (PMID 37567420)
- [Silver Compounds results in increased susceptibility to [Dietary Fats co-treated with the compound]] which results in increased expression of CCL2 mRNA (PMID 34601004)
- [Silver Compounds results in increased susceptibility to [Dietary Fats co-treated with the compound]] which results in increased expression of CCL2 protein (PMID 34601004)
- [lard co-treated with the compound co-treated with Dietary Sucrose co-treated with Fructose co-treated with Glucose] results in decreased expression of CCL28 mRNA (PMID 37567420)
- CCL7 protein results in increased susceptibility to [Dietary Fats co-treated with the compound] (PMID 23462015)
- [CCL7 protein results in increased susceptibility to [Dietary Fats co-treated with the compound]] which results in increased activity of G6PD protein (PMID 23462015)
- [CCL7 protein results in increased susceptibility to [Dietary Fats co-treated with the compound]] which results in increased activity of GSR protein (PMID 23462015)
- [lard co-treated with the compound co-treated with Dietary Sucrose co-treated with Fructose co-treated with Glucose] results in increased expression of CCL7 mRNA (PMID 37567420)
- [lard co-treated with the compound co-treated with Dietary Sucrose co-treated with Fructose co-treated with Glucose] results in increased expression of CCL9 mRNA (PMID 37567420)
- [lard co-treated with the compound co-treated with Dietary Sucrose co-treated with Fructose co-treated with Glucose co-treated with Glyphosate] results in increased expression of CCNB1 mRNA (PMID 37567420)
- [the compound co-treated with Sodium Cholate] results in increased expression of CCND1 protein (PMID 27394961)
- MET gene mutant form inhibits the reaction [[the compound co-treated with Sodium Cholate] results in increased expression of CCND1 protein] (PMID 27394961)
- [lard co-treated with the compound co-treated with Dietary Sucrose co-treated with Fructose co-treated with Glucose co-treated with Herbicides] results in decreased expression of CCR6 mRNA (PMID 37567420)
- [lard co-treated with the compound co-treated with Dietary Sucrose co-treated with Fructose co-treated with Glucose co-treated with Glyphosate] results in increased expression of CCR7 mRNA (PMID 37567420)
- [lard co-treated with the compound co-treated with Dietary Sucrose co-treated with Fructose co-treated with Glucose co-treated with Glyphosate] results in increased expression of CD163 mRNA (PMID 37567420)
- [lard co-treated with the compound co-treated with Dietary Sucrose co-treated with Fructose co-treated with Glucose co-treated with Glyphosate] results in decreased expression of CD19 mRNA (PMID 37567420)
- [lard co-treated with the compound co-treated with Dietary Sucrose co-treated with Fructose co-treated with Glucose] results in increased expression of CD19 mRNA (PMID 37567420)
- [lard co-treated with the compound co-treated with Dietary Sucrose co-treated with Fructose co-treated with Glucose co-treated with 2,4-Dichlorophenoxyacetic Acid] results in increased expression of CD209F mRNA (PMID 37567420)
- [lard co-treated with the compound co-treated with Dietary Sucrose co-treated with Fructose co-treated with Glucose] results in decreased expression of CD226 mRNA (PMID 37567420)
- [lard co-treated with the compound co-treated with Dietary Sucrose co-treated with Fructose co-treated with Glucose] results in decreased expression of CD247 mRNA (PMID 37567420)
- [lard co-treated with the compound co-treated with Dietary Sucrose co-treated with Fructose co-treated with Glucose co-treated with Glyphosate] results in increased expression of CD300A mRNA (PMID 37567420)
- [lard co-treated with the compound co-treated with Dietary Sucrose co-treated with Fructose co-treated with Glucose] results in increased expression of CD300LB mRNA (PMID 37567420)
- [the compound co-treated with Dietary Fats] results in increased expression of CD36 protein (PMID 30208301)
- trigonelline inhibits the reaction [[the compound co-treated with Dietary Fats] results in increased expression of CD36 protein] (PMID 30208301)
- [lard co-treated with the compound co-treated with Dietary Sucrose co-treated with Fructose co-treated with Glucose] results in decreased expression of CD3E mRNA (PMID 37567420)
- [lard co-treated with the compound co-treated with Dietary Sucrose co-treated with Fructose co-treated with Glucose co-treated with 2,4-Dichlorophenoxyacetic Acid] results in increased expression of CD40LG mRNA (PMID 37567420)
- [lard co-treated with the compound co-treated with Dietary Sucrose co-treated with Fructose co-treated with Glucose] results in increased expression of CD44 mRNA (PMID 37567420)
- [lard co-treated with the compound co-treated with Dietary Sucrose co-treated with Fructose co-treated with Glucose co-treated with Glyphosate] results in increased expression of CD48 mRNA (PMID 37567420)
- [lard co-treated with the compound co-treated with Dietary Sucrose co-treated with Fructose co-treated with Glucose co-treated with 2,4-Dichlorophenoxyacetic Acid] results in increased expression of CD5 mRNA (PMID 37567420)
- [lard co-treated with the compound co-treated with Dietary Sucrose co-treated with Fructose co-treated with Glucose co-treated with Glyphosate] results in increased expression of CD52 mRNA (PMID 37567420)
- [lard co-treated with the compound co-treated with Dietary Sucrose co-treated with Fructose co-treated with Glucose co-treated with Glyphosate] results in increased expression of CD6 mRNA (PMID 37567420)
- [lard co-treated with the compound co-treated with Dietary Sucrose co-treated with Fructose co-treated with Glucose co-treated with Glyphosate] results in increased expression of CD74 mRNA (PMID 37567420)
- [lard co-treated with the compound co-treated with Dietary Sucrose co-treated with Fructose co-treated with Glucose] results in decreased expression of CD8B1 mRNA (PMID 37567420)
- [lard co-treated with the compound co-treated with Dietary Sucrose co-treated with Fructose co-treated with Glucose] results in decreased expression of CD96 mRNA (PMID 37567420)
- [lard co-treated with the compound co-treated with Dietary Sucrose co-treated with Fructose co-treated with Glucose co-treated with Glyphosate] results in increased expression of CDK1 mRNA (PMID 37567420)
- [lard co-treated with the compound co-treated with Dietary Sucrose co-treated with Fructose co-treated with Glucose co-treated with Herbicides] results in decreased expression of CDK1 mRNA (PMID 37567420)
- [lard co-treated with the compound co-treated with Dietary Sucrose co-treated with Fructose co-treated with Glucose co-treated with Herbicides] results in decreased expression of CEACAM19 mRNA (PMID 37567420)
- [lard co-treated with the compound co-treated with Dietary Sucrose co-treated with Fructose co-treated with Glucose co-treated with 2,4-Dichlorophenoxyacetic Acid] results in increased expression of CEACAM3 mRNA (PMID 37567420)
- [lard co-treated with the compound co-treated with Dietary Sucrose co-treated with Fructose co-treated with Glucose co-treated with Glyphosate] results in decreased expression of CELF3 mRNA (PMID 37567420)
- [lard co-treated with the compound co-treated with Dietary Sucrose co-treated with Fructose co-treated with Glucose] results in increased expression of CELF4 mRNA (PMID 37567420)
- [lard co-treated with the compound co-treated with Dietary Sucrose co-treated with Fructose co-treated with Glucose co-treated with 2,4-Dichlorophenoxyacetic Acid] results in decreased expression of CELSR3 mRNA (PMID 37567420)
- [lard co-treated with the compound co-treated with Dietary Sucrose co-treated with Fructose co-treated with Glucose] results in increased expression of CELSR3 mRNA (PMID 37567420)
- [lard co-treated with the compound co-treated with Dietary Sucrose co-treated with Fructose co-treated with Glucose] results in increased expression of CENPF mRNA (PMID 37567420)
- [lard co-treated with the compound co-treated with Dietary Sucrose co-treated with Fructose co-treated with Glucose co-treated with 2,4-Dichlorophenoxyacetic Acid] results in increased expression of CES1G mRNA (PMID 37567420)
- [lard co-treated with the compound co-treated with Dietary Sucrose co-treated with Fructose co-treated with Glucose] results in decreased expression of CES1G mRNA (PMID 37567420)
- [lard co-treated with the compound co-treated with Dietary Sucrose co-treated with Fructose co-treated with Glucose] results in decreased expression of CES2B mRNA (PMID 37567420)
- [lard co-treated with the compound co-treated with Dietary Sucrose co-treated with Fructose co-treated with Glucose co-treated with Herbicides] results in increased expression of CES2H mRNA (PMID 37567420)
- [lard co-treated with the compound co-treated with Dietary Sucrose co-treated with Fructose co-treated with Glucose co-treated with Herbicides] results in decreased expression of CFAP74 mRNA (PMID 37567420)
- [lard co-treated with the compound co-treated with Dietary Sucrose co-treated with Fructose co-treated with Glucose co-treated with Herbicides] results in increased expression of CFAP97D1 mRNA (PMID 37567420)
- [lard co-treated with the compound co-treated with Dietary Sucrose co-treated with Fructose co-treated with Glucose] results in decreased expression of CFD mRNA (PMID 37567420)
- [lard co-treated with the compound co-treated with Dietary Sucrose co-treated with Fructose co-treated with Glucose] results in decreased expression of CHGB mRNA (PMID 37567420)
- [lard co-treated with the compound co-treated with Dietary Sucrose co-treated with Fructose co-treated with Glucose co-treated with Herbicides] results in decreased expression of CHRDL2 mRNA (PMID 37567420)
- [lard co-treated with the compound co-treated with Dietary Sucrose co-treated with Fructose co-treated with Glucose] results in increased expression of CHRDL2 mRNA (PMID 37567420)
- [lard co-treated with the compound co-treated with Dietary Sucrose co-treated with Fructose co-treated with Glucose] results in decreased expression of CHRNA2 mRNA (PMID 37567420)
- [lard co-treated with the compound co-treated with Dietary Sucrose co-treated with Fructose co-treated with Glucose co-treated with 2,4-Dichlorophenoxyacetic Acid] results in decreased expression of CIMAP1C mRNA (PMID 37567420)
- [lard co-treated with the compound co-treated with Dietary Sucrose co-treated with Fructose co-treated with Glucose co-treated with Glyphosate] results in increased expression of CKAP2 mRNA (PMID 37567420)
- [lard co-treated with the compound co-treated with Dietary Sucrose co-treated with Fructose co-treated with Glucose] results in increased expression of CLCA3A2 mRNA (PMID 37567420)
- [lard co-treated with the compound co-treated with Dietary Sucrose co-treated with Fructose co-treated with Glucose co-treated with Glyphosate] results in decreased expression of CLEC2E mRNA (PMID 37567420)
- [lard co-treated with the compound co-treated with Dietary Sucrose co-treated with Fructose co-treated with Glucose] results in decreased expression of CLEC2H mRNA (PMID 37567420)
- [lard co-treated with the compound co-treated with Dietary Sucrose co-treated with Fructose co-treated with Glucose] results in increased expression of CLEC4E mRNA (PMID 37567420)
- [lard co-treated with the compound co-treated with Dietary Sucrose co-treated with Fructose co-treated with Glucose co-treated with Glyphosate] results in increased expression of CLEC4N mRNA (PMID 37567420)
- [lard co-treated with the compound co-treated with Dietary Sucrose co-treated with Fructose co-treated with Glucose] results in decreased expression of CLHC1 mRNA (PMID 37567420)
- [lard co-treated with the compound co-treated with Dietary Sucrose co-treated with Fructose co-treated with Glucose] results in increased expression of CLIC6 mRNA (PMID 37567420)
- [lard co-treated with the compound co-treated with Dietary Sucrose co-treated with Fructose co-treated with Glucose co-treated with Glyphosate] results in increased expression of CLSPN mRNA (PMID 37567420)
- [lard co-treated with the compound co-treated with Dietary Sucrose co-treated with Fructose co-treated with Glucose] results in increased expression of CLSTN3 mRNA (PMID 37567420)
- [lard co-treated with the compound co-treated with Dietary Sucrose co-treated with Fructose co-treated with Glucose] results in increased expression of CMA1 mRNA (PMID 37567420)
- [Dietary Fats co-treated with the compound] results in decreased expression of CMKLR1 protein (PMID 34601004)
- [Dietary Fats co-treated with the compound] results in increased expression of CMKLR1 mRNA (PMID 34601004)
- Silver Compounds inhibits the reaction [[Dietary Fats co-treated with the compound] results in increased expression of CMKLR1 mRNA] (PMID 34601004)
- [lard co-treated with the compound co-treated with Dietary Sucrose co-treated with Fructose co-treated with Glucose] results in decreased expression of CNTN4 mRNA (PMID 37567420)
- [lard co-treated with the compound co-treated with Dietary Sucrose co-treated with Fructose co-treated with Glucose co-treated with 2,4-Dichlorophenoxyacetic Acid] results in increased expression of CNTNAP2 mRNA (PMID 37567420)
- [lard co-treated with the compound co-treated with Dietary Sucrose co-treated with Fructose co-treated with Glucose co-treated with Herbicides] results in increased expression of CNTNAP5A mRNA (PMID 37567420)
- [lard co-treated with the compound co-treated with Dietary Sucrose co-treated with Fructose co-treated with Glucose] results in decreased expression of COL19A1 mRNA (PMID 37567420)
- [Dietary Fats co-treated with the compound co-treated with Dietary Sucrose co-treated with Fructose co-treated with Ethanol] results in decreased expression of COL1A1 protein (PMID 37271273)
- [Dietary Fats co-treated with the compound co-treated with Dietary Sucrose co-treated with Fructose co-treated with Ethanol] results in increased expression of COL1A1 mRNA (PMID 37271273)
- [Dietary Fats co-treated with the compound co-treated with Dietary Sucrose co-treated with Fructose] results in increased expression of COL1A1 mRNA (PMID 37271273)
- [lard co-treated with the compound co-treated with Dietary Sucrose co-treated with Fructose co-treated with Glucose] results in increased expression of COL27A1 mRNA (PMID 37567420)
- [lard co-treated with the compound co-treated with Dietary Sucrose co-treated with Fructose co-treated with Glucose] results in decreased expression of COL5A2 mRNA (PMID 37567420)
- [lard co-treated with the compound co-treated with Dietary Sucrose co-treated with Fructose co-treated with Glucose] results in decreased expression of COL6A4 mRNA (PMID 37567420)
- [lard co-treated with the compound co-treated with Dietary Sucrose co-treated with Fructose co-treated with Glucose co-treated with 2,4-Dichlorophenoxyacetic Acid] results in increased expression of COL6A5 mRNA (PMID 37567420)
- [lard co-treated with the compound co-treated with Dietary Sucrose co-treated with Fructose co-treated with Glucose] results in decreased expression of COL6A5 mRNA (PMID 37567420)
- [lard co-treated with the compound co-treated with Dietary Sucrose co-treated with Fructose co-treated with Glucose co-treated with 2,4-Dichlorophenoxyacetic Acid] results in increased expression of COL6A6 mRNA (PMID 37567420)
- [lard co-treated with the compound co-treated with Dietary Sucrose co-treated with Fructose co-treated with Glucose] results in decreased expression of COL6A6 mRNA (PMID 37567420)
- [lard co-treated with the compound co-treated with Dietary Sucrose co-treated with Fructose co-treated with Glucose co-treated with Glyphosate] results in increased expression of COL8A2 mRNA (PMID 37567420)
- [lard co-treated with the compound co-treated with Dietary Sucrose co-treated with Fructose co-treated with Glucose co-treated with Glyphosate] results in decreased expression of COX6A2 mRNA (PMID 37567420)
- [lard co-treated with the compound co-treated with Dietary Sucrose co-treated with Fructose co-treated with Glucose co-treated with Herbicides] results in decreased expression of COX6C2 mRNA (PMID 37567420)
- PPARA protein affects the reaction [the compound results in increased expression of CPB2 protein] (PMID 30341732)
- [PPARA protein affects the susceptibility to the compound] which affects the expression of CPB2 mRNA (PMID 30341732)
- [lard co-treated with the compound co-treated with Dietary Sucrose co-treated with Fructose co-treated with Glucose] results in decreased expression of CPE mRNA (PMID 37567420)
- [lard co-treated with the compound co-treated with Dietary Sucrose co-treated with Fructose co-treated with Glucose co-treated with 2,4-Dichlorophenoxyacetic Acid] results in increased expression of CREB3L3 mRNA (PMID 37567420)
- [lard co-treated with the compound co-treated with Dietary Sucrose co-treated with Fructose co-treated with Glucose] results in increased expression of CRTAC1 mRNA (PMID 37567420)
- [lard co-treated with the compound co-treated with Dietary Sucrose co-treated with Fructose co-treated with Glucose co-treated with Herbicides] results in decreased expression of CRYAA mRNA (PMID 37567420)
- [lard co-treated with the compound co-treated with Dietary Sucrose co-treated with Fructose co-treated with Glucose] results in decreased expression of CRYAA mRNA (PMID 37567420)
- [lard co-treated with the compound co-treated with Dietary Sucrose co-treated with Fructose co-treated with Glucose] results in increased expression of CRYBG2 mRNA (PMID 37567420)
- [lard co-treated with the compound co-treated with Dietary Sucrose co-treated with Fructose co-treated with Glucose co-treated with 2,4-Dichlorophenoxyacetic Acid] results in decreased expression of CST6 mRNA (PMID 37567420)
- [Dietary Fats co-treated with the compound] results in increased expression of CTSS mRNA (PMID 20835264)
- [Dietary Fats co-treated with the compound] results in increased expression of CTSS protein (PMID 20835264)
- Simvastatin inhibits the reaction [[Dietary Fats co-treated with the compound] results in increased expression of CTSS mRNA] (PMID 20835264)
- Simvastatin inhibits the reaction [[Dietary Fats co-treated with the compound] results in increased expression of CTSS protein] (PMID 20835264)
- [lard co-treated with the compound co-treated with Dietary Sucrose co-treated with Fructose co-treated with Glucose] results in decreased expression of CTSW mRNA (PMID 37567420)
- [lard co-treated with the compound co-treated with Dietary Sucrose co-treated with Fructose co-treated with Glucose] results in increased expression of CXCL1 mRNA (PMID 37567420)
- [Silver Compounds results in increased susceptibility to [Dietary Fats co-treated with the compound]] which results in increased expression of CXCL1 mRNA (PMID 34601004)
- [Silver Compounds results in increased susceptibility to [Dietary Fats co-treated with the compound]] which results in increased expression of CXCL1 protein (PMID 34601004)
- [lard co-treated with the compound co-treated with Dietary Sucrose co-treated with Fructose co-treated with Glucose co-treated with Glyphosate] results in increased expression of CXCL10 mRNA (PMID 37567420)
- 14-hydroxydocosahexaenoic acid inhibits the reaction [[Dietary Fats co-treated with the compound] promotes the reaction [Silver Compounds results in increased expression of CXCL2 mRNA]] (PMID 34601004)
- 14-hydroxydocosahexaenoic acid inhibits the reaction [[Dietary Fats co-treated with the compound] promotes the reaction [Silver Compounds results in increased expression of CXCL2 protein]] (PMID 34601004)
- 14-hydroxydocosahexaenoic acid inhibits the reaction [[Silver Compounds results in increased susceptibility to [Dietary Fats co-treated with the compound]] which results in increased expression of CXCL2 mRNA] (PMID 34601004)
- 14-hydroxydocosahexaenoic acid inhibits the reaction [[Silver Compounds results in increased susceptibility to [Dietary Fats co-treated with the compound]] which results in increased expression of CXCL2 protein] (PMID 34601004)
- 17-hydroxy-4,7,10,13,15,19-docosahexaenoic acid inhibits the reaction [[Dietary Fats co-treated with the compound] promotes the reaction [Silver Compounds results in increased expression of CXCL2 mRNA]] (PMID 34601004)
- 17-hydroxy-4,7,10,13,15,19-docosahexaenoic acid inhibits the reaction [[Dietary Fats co-treated with the compound] promotes the reaction [Silver Compounds results in increased expression of CXCL2 protein]] (PMID 34601004)
- 17-hydroxy-4,7,10,13,15,19-docosahexaenoic acid inhibits the reaction [[Silver Compounds results in increased susceptibility to [Dietary Fats co-treated with the compound]] which results in increased expression of CXCL2 mRNA] (PMID 34601004)
- 17-hydroxy-4,7,10,13,15,19-docosahexaenoic acid inhibits the reaction [[Silver Compounds results in increased susceptibility to [Dietary Fats co-treated with the compound]] which results in increased expression of CXCL2 protein] (PMID 34601004)
- 18(R)-hydroxyeicosapentaenoic acid inhibits the reaction [[Dietary Fats co-treated with the compound] promotes the reaction [Silver Compounds results in increased expression of CXCL2 mRNA]] (PMID 34601004)
- 18(R)-hydroxyeicosapentaenoic acid inhibits the reaction [[Silver Compounds results in increased susceptibility to [Dietary Fats co-treated with the compound]] which results in increased expression of CXCL2 mRNA] (PMID 34601004)
- [Dietary Fats co-treated with the compound] promotes the reaction [Silver Compounds results in increased expression of CXCL2 mRNA] (PMID 34601004)
- [Dietary Fats co-treated with the compound] promotes the reaction [Silver Compounds results in increased expression of CXCL2 protein] (PMID 34601004)
- [Silver Compounds results in increased susceptibility to [Dietary Fats co-treated with the compound]] which results in increased expression of CXCL2 mRNA (PMID 34601004)
- [Silver Compounds results in increased susceptibility to [Dietary Fats co-treated with the compound]] which results in increased expression of CXCL2 protein (PMID 34601004)
- [lard co-treated with the compound co-treated with Dietary Sucrose co-treated with Fructose co-treated with Glucose co-treated with Glyphosate] results in increased expression of CXCL9 mRNA (PMID 37567420)
- [lard co-treated with the compound co-treated with Dietary Sucrose co-treated with Fructose co-treated with Glucose] results in decreased expression of CYM mRNA (PMID 37567420)
- [lard co-treated with the compound co-treated with Dietary Sucrose co-treated with Fructose co-treated with Glucose co-treated with 2,4-Dichlorophenoxyacetic Acid] results in increased expression of CYP26B1 mRNA (PMID 37567420)
- [lard co-treated with the compound co-treated with Dietary Sucrose co-treated with Fructose co-treated with Glucose] results in increased expression of CYP27B1 mRNA (PMID 37567420)
- [lard co-treated with the compound co-treated with Dietary Sucrose co-treated with Fructose co-treated with Glucose] results in decreased expression of CYP2A5 mRNA (PMID 37567420)
- [lard co-treated with the compound co-treated with Dietary Sucrose co-treated with Fructose co-treated with Glucose] results in decreased expression of CYP2B10 mRNA (PMID 37567420)
- [lard co-treated with the compound co-treated with Dietary Sucrose co-treated with Fructose co-treated with Glucose] results in increased expression of CYP2C38 mRNA (PMID 37567420)
- [lard co-treated with the compound co-treated with Dietary Sucrose co-treated with Fructose co-treated with Glucose co-treated with Herbicides] results in decreased expression of CYP2C69 mRNA (PMID 37567420)
- [lard co-treated with the compound co-treated with Dietary Sucrose co-treated with Fructose co-treated with Glucose co-treated with 2,4-Dichlorophenoxyacetic Acid] results in decreased expression of CYP2D10 mRNA (PMID 37567420)
- [lard co-treated with the compound co-treated with Dietary Sucrose co-treated with Fructose co-treated with Glucose co-treated with Herbicides] results in increased expression of CYP2D34 mRNA (PMID 37567420)
- [lard co-treated with the compound co-treated with Dietary Sucrose co-treated with Fructose co-treated with Glucose] results in increased expression of CYP2D37-PS mRNA (PMID 37567420)
- [Dietary Fats co-treated with the compound co-treated with Dietary Sucrose co-treated with Fructose co-treated with Ethanol] results in increased expression of CYP2E1 mRNA (PMID 37271273)

Compound: Cholesterol, Dietary (MeSH D002791)
